Pathway figure: Regulation of prosurvival and apoptotic pathways by ER stress
Paper: Endoplasmic reticulum stress in human skeletal muscle: any contribution to sarcopenia?. Louise Deldicque. Front Physiol. 2013;4:236. PMC3759750, F2
Possible Homo sapiens genes, matched automatically to the figure's text: ATF6, TRAF2, EIF2A, CASP9, ATF4, CASP3, XBP1, BAX, BID, EDEM1

Caption: Regulation of prosurvival and apoptotic pathways by ER stress. Cells cope with ER stress by activating the unfolded protein response. This response is mediated via the dissociation of BiP from three ER transmembrane proteins IRE1α, PERK, and ATF6. Following dissociation of BiP, IRE1α becomes activated and induces splicing of XBP1 mRNA to XBP1s. IRE1α also activates JNK via TRAF2 and ASK1. Furthermore, activation of IRE1α has been linked to downstream NF-κB activation and RIDD, which can lead to the degradation of prosurvival mRNA. Finally, IRE1α controls the activation of the caspases signaling pathway. Like IRE1α, PERK becomes activated following BiP dissociation. Active PERK mediates its response via phosphorylation of eIF2α leading to a translational block and cap independent translation of ATF4. ATF4 induces CHOP which has multiple downstream targets that stimulate apoptosis and cell death. Following BiP dissociation, ATF6 is transported to the Golgi where it is cleaved into an active transcription factor. ATF6 regulates the expression of several genes involved in the unfolded protein response such as XBP1, CHOP, BiP, PDI, and EDEM1.
